L-isoleucine degradation
Source: HumanCyc, through Pathway Commons. Organism: Homo sapiens.
These relations were computed from reaction records, so a cited paper may support only one of the underlying steps.

Relations between its molecules:
- potassium(1+) affects ACAT1 [PMID 5725512, 8487503, 17371050].
- ACADSB catalyses a step that precedes the step catalysed by ECHS1 [PMID 1047780, 1730577, 1912723, 1988037, 2112956, 2565344 and 21 more].
- ACAT1 catalyses a step that precedes the step catalysed by ACAT2 [PMID 5725512, 15733928, 17371050]; BCKDHA, DBT [PMID 676035, 1429740, 2188967, 2365818, 2914958, 3718468 and 8 more]; BCKDHB [PMID 676035, 1429740, 2188967, 2365818, 2699399, 2914958 and 10 more]; DLD [PMID 676035, 1429740, 1542694, 2188967, 2365818, 2914958 and 19 more].
- ACAT2 catalyses a step that precedes the step catalysed by ACAT1 [PMID 5725512, 15733928, 17371050]; BCKDHA, BCKDHB, DBT, DLD [PMID 2365818, 3718468, 9621512, 15733928].
- BCAT1 catalyses a step that precedes the step catalysed by BCKDHA, BCKDHB, DBT, DLD [PMID 2365818, 6933702, 9621512].
- BCAT2 catalyses a step that precedes the step catalysed by BCKDHA, BCKDHB, DBT [PMID 1429740, 2188967, 2365818, 2914958, 6933702, 7918575 and 8 more]; DLD [PMID 1429740, 1542694, 2188967, 2365818, 2914958, 6933702 and 9 more].
- Each of BCKDHA, BCKDHB, DBT, DLD catalyses a step that precedes the step catalysed by ACADSB [PMID 1429740, 2914958, 9621512, 11013134].
- ECHS1 catalyses a step that precedes the step catalysed by HSD17B10 [PMID 1121275, 4452359, 6137188, 7558027, 7567999, 7649996 and 26 more].
- HSD17B10 catalyses a step that precedes the step catalysed by ACAT1 [PMID 676035, 5725512, 12696021, 12872843, 15342248, 17143551 and 2 more]; ACAT2 [PMID 12696021].
- 2-methylcrotonoyl-CoA is consumed under control of ECHS1.
- 2-oxoglutarate(2-) is consumed under control of BCAT1 [PMID 6933702, 9165094, 16141215]; BCAT2 [PMID 6933702, 9165094, 11170829, 11264579, 12269802].
- (S)-3-methyl-2-oxovalerate is consumed under control of BCKDHA, BCKDHB, DBT, DLD [PMID 9621512].
- coenzyme A(4-) is consumed under control of ACAT1 [PMID 676035, 3709573, 5725512, 8584017, 17371050]; ACAT2 [PMID 8584017, 15733928]; BCKDHA, DBT [PMID 1429740, 2188967, 2365818, 2914958, 3718468, 7918575 and 4 more]; BCKDHB [PMID 1429740, 2188967, 2365818, 2699399, 2914958, 3718468 and 6 more]; DLD [PMID 1429740, 1542694, 2188967, 2365818, 2914958, 3174635 and 16 more].
- (2S,3S)-3-hydroxy-2-methylbutanoyl-CoA(4-) is consumed under control of HSD17B10 [PMID 12696021, 12872843].
- 2-methylacetoacetyl-CoA(4-) is consumed under control of ACAT1 [PMID 676035, 5725512]; ACAT2.
- 2-methylbutanoyl-CoA(4-) is consumed under control of ACADSB [PMID 11013134].
- L-isoleucine zwitterion is consumed under control of BCAT1 [PMID 6933702, 16141215]; BCAT2 [PMID 6933702, 9165094, 11170829, 11264579, 12269802].
- 2-methylcrotonoyl-CoA is used to produce (2S,3S)-3-hydroxy-2-methylbutanoyl-CoA(4-).
- 2-oxoglutarate(2-) is used to produce L-glutamate(1-) [PMID 429360, 454616, 754189, 1737786, 1931970, 1973834 and 49 more]; (S)-3-methyl-2-oxovalerate.
- (S)-3-methyl-2-oxovalerate is used to produce 2-methylbutanoyl-CoA(4-).
- coenzyme A(4-) is used to produce acetyl-CoA(4-) [PMID 238571, 676035, 1121274, 1127438, 1358203, 1371749 and 117 more]; 2-methylbutanoyl-CoA(4-) [PMID 1429740, 1943690, 2914958, 3707752]; propionyl-CoA(4-) [PMID 283398, 676035, 1121274, 1527093, 1679347, 1703300 and 33 more].
- acetyl-CoA(4-) is used to produce coenzyme A(4-) [PMID 34392, 676035, 1121274, 1127438, 1339386, 1358203 and 233 more]; 2-methylacetoacetyl-CoA(4-) [PMID 676035].
- (2S,3S)-3-hydroxy-2-methylbutanoyl-CoA(4-) is used to produce 2-methylacetoacetyl-CoA(4-) [PMID 12872843].
- 2-methylacetoacetyl-CoA(4-) is used to produce acetyl-CoA(4-), propionyl-CoA(4-) [PMID 676035].
- 2-methylbutanoyl-CoA(4-) is used to produce 2-methylcrotonoyl-CoA.
- propionyl-CoA(4-) is used to produce coenzyme A(4-) [PMID 283398, 426765, 676035, 1121274, 1924964, 2009071 and 24 more]; 2-methylacetoacetyl-CoA(4-) [PMID 676035].
- L-isoleucine zwitterion is used to produce L-glutamate(1-) [PMID 9165094, 11264579, 12269802, 16141215]; (S)-3-methyl-2-oxovalerate.
- ACADSB controls production of 2-methylcrotonoyl-CoA [PMID 10832746, 11013134].
- ACAT1 controls production of acetyl-CoA(4-) [PMID 676035, 3709573, 5725512, 17371050]; propionyl-CoA(4-) [PMID 676035, 5725512].
- ACAT2 controls production of acetyl-CoA(4-) [PMID 15733928]; propionyl-CoA(4-).
- BCAT1 controls production of L-glutamate(1-) [PMID 6933702, 9165094, 16141215]; (S)-3-methyl-2-oxovalerate [PMID 6933702].
- BCAT2 controls production of L-glutamate(1-) [PMID 6933702, 9165094, 11170829, 11264579, 12269802]; (S)-3-methyl-2-oxovalerate [PMID 6933702, 11170829].
- Each of BCKDHA, BCKDHB, DBT, DLD controls production of 2-methylbutanoyl-CoA(4-) [PMID 1429740, 2914958, 9621512].
- ECHS1 controls production of (2S,3S)-3-hydroxy-2-methylbutanoyl-CoA(4-) [PMID 9073515].
- HSD17B10 controls production of 2-methylacetoacetyl-CoA(4-) [PMID 12696021, 12872843].
- 2-oxoglutarate(2-) reacts with L-isoleucine zwitterion [PMID 9165094, 11264579, 12269802, 16141215].
- (S)-3-methyl-2-oxovalerate reacts with coenzyme A(4-).
- coenzyme A(4-) reacts with 2-methylacetoacetyl-CoA(4-) [PMID 676035].
- acetyl-CoA(4-) reacts with propionyl-CoA(4-) [PMID 676035].
- Found in complexes with one another: BCKDHA, BCKDHB, DBT, DLD [PMID 3593587, 10745006, 14681455, 17329260].

Genes (11): ACADSB, ACAT1, ACAT2, BCAT1, BCAT2, BCKDHA, BCKDHB, DBT, DLD, ECHS1, HSD17B10
Small molecules (12): (2S,3S)-3-hydroxy-2-methylbutanoyl-CoA(4-); (S)-3-methyl-2-oxovalerate; 2-methylacetoacetyl-CoA(4-); 2-methylbutanoyl-CoA(4-); 2-methylcrotonoyl-CoA; 2-oxoglutarate(2-); L-glutamate(1-); L-isoleucine zwitterion; acetyl-CoA(4-); coenzyme A(4-); potassium(1+); propionyl-CoA(4-)